Protease Inhibitors
Homo sapiens, Comparative Toxicogenomics Database, MeSH D011480

Protease Inhibitors results in increased expression of protein:
- ALAS1 (PMID 21659532)

Interactions in context:
- Protease Inhibitors inhibits the reaction [Heme results in decreased expression of ALAS1 protein] (PMID 21659532)
